# GSTT2
Organism: Homo sapiens
Identifier: P0CG29
Protein name: Glutathione S-transferase theta-2

Regulation collected from pathway and interaction resources:
- Binding partners, no direction known: GSTT2 [HINT, HPRD; PMID 9551553]

Intercellular roles and location: intracellular